nucleus (part 3 of 4)
Organism: Homo sapiens
Source: ComPPI, location

Members (12919):
- MGMT, MGRN1, MGST2, MGST3, MIA3, MIB1, MIB2, MICAL2, MICAL3, MICOS13, MICU2, MID1IP1, MIDEAS, MIDN, MIER1, MIER2, MIER3, MIF, MIF4GD, MIGA2, MIIP, MINAR1, MINDY1, MINDY2, MINDY3, MINDY4, MINK1, MINPP1, MIOS, MIPOL1, MIR1915HG, MIS12, MIS18A, MIS18BP1, MISP3, MITF, MIX23, MIXL1, MKI67, MKKS, MKNK1, MKNK2, MKRN1, MKRN2, MKRN3, MKX, MLEC, MLF1, MLF2, MLH1
- MLH3, MLIP, MLKL, MLLT1, MLLT10, MLLT11, MLLT3, MLLT6, MLST8, MLX, MLXIP, MLXIPL, MMACHC, MMP12, MMP14, MMP15, MMP24, MMP7, MMRN1, MMRN2, MMS19, MMS22L, MMTAG2, MN1, MNAT1, MND1, MNDA, MNS1, MNT, MNX1, MOAP1, MOB1A, MOB1B, MOB2, MOB3A, MOB4, MOBP, MOCS1, MOCS2, MOK, MON1A, MON1B, MON2, MORC1, MORC2, MORC3, MORC4, MORF4L1, MORF4L2, MORN1
- MORN2, MORN3, MORN4, MOSPD1, MOSPD3, MOV10L1, MOXD1, MPG, MPHOSPH10, MPHOSPH6, MPHOSPH8, MPHOSPH9, MPLKIP, MPND, MPO, MPP1, MPP3, MPP4, MPP7, MPPE1, MPPED2, MPRIP, MRE11, MRFAP1, MRGBP, MRI1, MRM2, MRNIP, MROH1, MROH6, MROH8, MRPL10, MRPL19, MRPL2, MRPL21, MRPL23, MRPL30, MRPL34, MRPL36, MRPL4, MRPL40, MRPL43, MRPL44, MRPL46, MRPL53, MRPL58, MRPS14, MRPS15, MRPS18B, MRPS23
- MRPS24, MRPS26, MRPS30, MRPS31, MRPS9, MRRF, MRTFA, MRTFB, MRTO4, MS4A1, MS4A3, MSANTD2, MSANTD3, MSANTD4, MSC, MSGN1, MSH2, MSH3, MSH4, MSH5, MSH6, MSI1, MSI2, MSL1, MSL2, MSL3, MSLN, MSMB, MSRA, MSRB1, MSS51, MSTO1, MSX1, MSX2, MT-CO3, MT1A, MT1B, MT1E, MT1F, MT1G, MT1H, MT1M, MT1X, MT2A, MTA1, MTA2, MTA3, MTBP, MTCL1, MTCL2
- MTCL3, MTCP1, MTDH, MTERF3, MTF1, MTF2, MTFMT, MTFR1L, MTFR2, MTHFR, MTHFSD, MTIF2, MTIF3, MTM1, MTMR1, MTMR10, MTMR11, MTMR14, MTMR2, MTMR3, MTMR4, MTMR6, MTMR7, MTMR8, MTMR9, MTNAP1, MTO1, MTOR, MTPAP, MTPN, MTREX, MTRFR, MTRR, MTSS1, MTSS2, MTUS1, MTUS2, MTX2, MUC1, MUC20, MUCL3, MUL1, MUS81, MUTYH, MVB12A, MVB12B, MVP, MX1, MX2, MXD1
- MXD3, MXD4, MXI1, MXRA7, MXRA8, MYADM, MYB, MYBBP1A, MYBL1, MYBL2, MYBPC2, MYBPC3, MYBPH, MYC, MYCBP, MYCBP2, MYCBPAP, MYCL, MYCN, MYCT1, MYD88, MYEF2, MYEOV, MYF5, MYF6, MYG1, MYH14, MYH15, MYH2, MYH6, MYH7B, MYH9, MYL12A, MYL12B, MYL3, MYL5, MYL9, MYLK, MYLK2, MYNN, MYO10, MYO15A, MYO15B, MYO16, MYO18A, MYO18B, MYO1C, MYO1G, MYO5B, MYO5C
- MYO6, MYO9A, MYO9B, MYOCD, MYOD1, MYOF, MYOG, MYOM1, MYORG, MYOT, MYOZ1, MYOZ2, MYOZ3, MYPN, MYPOP, MYRIP, MYSM1, MYT1, MYT1L, MYZAP, MZF1, MZT2A, MZT2B, Mgu, N0DVX5, N4BP1, N4BP2, N4BP2L2, N4BP3, NAA10, NAA11, NAA15, NAA16, NAA20, NAA30, NAA38, NAA40, NAA50, NAA60, NAALAD2, NAALADL2, NAB1, NAB2, NABP1, NABP2, NACA, NACA4P, NACAD, NACC1, NACC2
- NADK, NADK2, NAE1, NAF1, NAGK, NAIF1, NAIP, NALCN, NAMPT, NANOG, NANOGNB, NANOGP8, NANOS1, NANOS2, NANOS3, NANP, NANS, NAP1L1, NAP1L2, NAP1L3, NAP1L4, NAP1L5, NAPEPLD, NAPRT, NARF, NARS2, NASP, NAT10, NAT14, NAT16, NAT9, NAV1, NAV2, NAV3, NAXE, NBAS, NBEA, NBEAL1, NBEAL2, NBN, NBPF1, NBPF14, NBR1, NCALD, NCAM2, NCAPD2, NCAPD3, NCAPG, NCAPG2, NCAPH
- NCAPH2, NCBP1, NCBP2, NCBP3, NCCRP1, NCDN, NCEH1, NCF1, NCF2, NCK1, NCKAP1, NCKAP1L, NCKAP5, NCKIPSD, NCL, NCLN, NCOA1, NCOA2, NCOA3, NCOA4, NCOA5, NCOA6, NCOA7, NCOR1, NCOR1P1, NCOR2, NCR1, NCSTN, NDC1, NDC80, NDE1, NDEL1, NDN, NDOR1, NDP, NDRG1, NDRG2, NDRG3, NDUFA13, NDUFA7, NDUFA9, NDUFAB1, NDUFAF3, NDUFB1, NDUFB4, NDUFB5, NDUFB6, NDUFS2, NDUFS3, NDUFS7
- NDUFV3, NEB, NEBL, NECAB1, NECAB3, NECAP2, NECTIN2, NEDD1, NEDD4, NEDD4L, NEDD8, NEDD9, NEFH, NEFL, NEFM, NEIL1, NEIL2, NEIL3, NEK1, NEK10, NEK11, NEK2, NEK3, NEK4, NEK5, NEK6, NEK7, NELFA, NELFB, NELFCD, NELFE, NELL1, NEMF, NEMP1, NEMP2, NENF, NEO1, NEPRO, NET1, NETO2, NEU3, NEURL1, NEURL2, NEURL4, NEUROD1, NEUROD2, NEUROD4, NEUROD6, NEUROG1, NEUROG2
- NEUROG3, NEXMIF, NEXN, NF1, NF2, NFAT5, NFATC1, NFATC2, NFATC2IP, NFATC3, NFATC4, NFE2, NFE2L1, NFE2L2, NFE2L3, NFE4, NFIA, NFIB, NFIC, NFIL3, NFIX, NFKB1, NFKB2, NFKBIA, NFKBIB, NFKBID, NFKBIE, NFKBIL1, NFKBIZ, NFRKB, NFS1, NFU1, NFX1, NFXL1, NFYA, NFYB, NFYC, NGDN, NGEF, NGFR, NGLY1, NGRN, NHEJ1, NHERF1, NHERF2, NHLH1, NHLH2, NHLRC1, NHLRC2, NHLRC4
- NHP2, NHS, NHSL1, NHSL3, NIBAN2, NIBAN3, NICN1, NIF3L1, NIFK, NIM1K, NIN, NIP7, NIPAL3, NIPBL, NISCH, NKAP, NKAPD1, NKAPL, NKD1, NKD2, NKIRAS2, NKRF, NKTR, NKX2-1, NKX2-2, NKX2-3, NKX2-4, NKX2-5, NKX3-1, NKX3-2, NKX6-1, NLE1, NLK, NLRC4, NLRC5, NLRP1, NLRP10, NLRP12, NLRP2, NLRP3, NLRP5, NMB, NMD3, NME1, NME2, NME2P1, NME3, NME5, NMES1, NMI
- NMNAT1, NMNAT2, NMNAT3, NMRAL1, NMRK1, NMRK2, NNMT, NOA1, NOB1, NOC2L, NOC3L, NOC4L, NOCT, NOD2, NOL10, NOL11, NOL12, NOL3, NOL4, NOL4L, NOL6, NOL7, NOL8, NOL9, NOLC1, NOM1, NOMO2, NONO, NOP10, NOP14, NOP16, NOP2, NOP53, NOP56, NOP58, NOP9, NOPCHAP1, NOS1, NOS1AP, NOS2, NOS3, NOSIP, NOSTRIN, NOTCH1, NOTCH2, NOTCH3, NOTCH4, NOTO, NOVA1, NOVA2
- NOX4, NPAS1, NPAS2, NPAS3, NPAS4, NPAT, NPC1, NPDC1, NPEPL1, NPEPPS, NPHP3, NPHP4, NPHS2, NPIPA1, NPIPA7, NPIPB13, NPLOC4, NPM1, NPM2, NPM3, NPNT, NPPA, NPPB, NPPC, NPR1, NPR3, NPRL2, NPRL3, NPTXR, NPY1R, NQO2, NR0B1, NR0B2, NR1D1, NR1D2, NR1H2, NR1H3, NR1H4, NR1I2, NR1I3, NR2C1, NR2C2, NR2C2AP, NR2E1, NR2E3, NR2F1, NR2F2, NR2F6, NR3C1, NR3C2
- NR4A1, NR4A2, NR4A3, NR5A1, NR5A2, NR6A1, NRARP, NRBF2, NRBP2, NRDC, NRDE2, NRF1, NRG1, NRG2, NRG3, NRIP1, NRIP2, NRK, NRL, NRM, NRSN1, NRSN2, NRXN1, NSA2, NSD1, NSD2, NSD3, NSFL1C, NSG1, NSL1, NSMAF, NSMCE1, NSMCE2, NSMCE3, NSMCE4A, NSMF, NSRP1, NSUN2, NSUN3, NSUN4, NSUN5, NSUN6, NSUN7, NT5C, NT5C1B, NT5C3A, NT5E, NTAN1, NTAQ1, NTHL1
- NTMT1, NTNG2, NTPCR, NTRK1, NTRK3, NUAK1, NUAK2, NUB1, NUBP2, NUBPL, NUCB1, NUCKS1, NUDC, NUDCD1, NUDCD2, NUDCD3, NUDT1, NUDT10, NUDT11, NUDT12, NUDT13, NUDT14, NUDT15, NUDT16, NUDT16L1, NUDT18, NUDT2, NUDT21, NUDT22, NUDT3, NUDT4, NUDT5, NUDT7, NUDT8, NUF2, NUFIP1, NUFIP2, NUMA1, NUMB, NUP107, NUP133, NUP153, NUP155, NUP160, NUP188, NUP205, NUP210L, NUP214, NUP35, NUP37
- NUP42, NUP43, NUP50, NUP54, NUP58, NUP62, NUP62CL, NUP85, NUP88, NUP93, NUP98, NUPR1, NUSAP1, NUTF2, NUTM1, NUTM2F, NVL, NWD1, NXF1, NXF2B, NXF3, NXF5, NXPE3, NXPH2, NXT1, NXT2, NYAP1, NYAP2, NYNRIN, O14596, O15513, O43392, O43849, O60535, O75271, O95036, OAF, OARD1, OAS2, OAS3, OASL, OAT, OAZ1, OAZ2, OAZ3, OBI1, OBSCN, OBSL1, OC90, OCEL1
- OCIAD1, OCIAD2, OCRL, ODAD1, ODAD2, ODAD3, ODAD4, ODAM, ODF2L, ODR4, OFCC1, OGDH, OGDHL, OGFOD1, OGFOD2, OGFOD3, OGFR, OGFRL1, OGG1, OGT, OIP5, OLFM1, OLFM2, OLFML2A, OLFML3, OLIG1, OLIG2, OLIG3, OLR1, OMA1, OMD, OMP, ONECUT1, ONECUT2, ONECUT3, OOEP, OPA1, OPA3, OPHN1, OPLAH, OPN3, OPRK1, OPTN, OR5H6, ORAI2, ORAI3, ORC1, ORC2, ORC3, ORC4
- ORC5, ORC6, OSBP, OSBPL10, OSBPL11, OSBPL1A, OSBPL3, OSBPL5, OSBPL6, OSBPL9, OSCP1, OSER1, OSGEP, OSGIN1, OSGIN2, OSMR, OSR1, OSR2, OSTC, OSTM1, OTP, OTUB1, OTUD1, OTUD3, OTUD4, OTUD5, OTUD6A, OTUD6B, OTUD7A, OTUD7B, OTULIN, OTULINL, OTX1, OTX2, OVCA2, OVOL1, OVOL2, OXA1L, OXCT1, OXNAD1, OXR1, OXSR1, P2RX1, P2RX2, P2RX3, P2RX4, P2RX5, P2RX6, P2RX7, P3H1
- P3H3, P3H4, P4HA2, P78505, PA2G4, PAAF1, PAAT, PABIR1, PABIR2, PABIR3, PABPC1, PABPC1L, PABPC4, PABPN1, PACRG, PACRGL, PACS1, PACS2, PACSIN1, PACSIN2, PACSIN3, PADI1, PADI2, PADI3, PADI4, PADI6, PAF1, PAFAH1B1, PAFAH1B2, PAG1, PAGE1, PAGE5, PAGR1, PAK1, PAK1IP1, PAK2, PAK3, PAK4, PAK5, PAK6, PALB2, PALD1, PALLD, PALM, PALM2AKAP2, PALM3, PALMD, PALS1, PAM16, PAN3
- PANK2, PANK3, PAPLN, PAPOLA, PAPOLB, PAPOLG, PAPSS1, PAQR6, PARD3, PARD3B, PARD6A, PARD6G, PARG, PARK7, PARM1, PARN, PARP1, PARP10, PARP11, PARP12, PARP14, PARP15, PARP16, PARP2, PARP3, PARP4, PARP6, PARP8, PARP9, PARPBP, PARS2, PARVB, PASD1, PASK, PATL1, PATZ1, PAWR, PAX1, PAX2, PAX3, PAX4, PAX5, PAX6, PAX7, PAX8, PAX9, PAXBP1, PAXIP1, PAXX, PBDC1
- PBK, PBRM1, PBX1, PBX2, PBX3, PBX4, PBXIP1, PCBD1, PCBD2, PCBP1, PCBP2, PCBP3, PCDH1, PCDH10, PCDH9, PCDHA4, PCDHAC1, PCDHAC2, PCDHB2, PCDHGA11, PCDHGA12, PCDHGA3, PCDHGA4, PCDHGA5, PCDHGA7, PCDHGA8, PCDHGA9, PCDHGB1, PCDHGB2, PCDHGB3, PCDHGB4, PCDHGB5, PCDHGC3, PCDHGC4, PCDHGC5, PCED1A, PCED1B, PCF11, PCGF1, PCGF2, PCGF3, PCGF5, PCGF6, PCID2, PCIF1, PCLAF, PCLO, PCM1, PCMTD1, PCMTD2
- PCNA, PCNP, PCNT, PCNX1, PCNX4, PCOLCE2, PCP2, PCP4, PCP4L1, PCSK2, PCTP, PCYOX1L, PCYT1A, PCYT1B, PDAP1, PDCD10, PDCD11, PDCD2, PDCD2L, PDCD4, PDCD5, PDCD6, PDCD7, PDCL2, PDCL3, PDE12, PDE1A, PDE1C, PDE2A, PDE4A, PDE4B, PDE4C, PDE4D, PDE4DIP, PDE6G, PDE6H, PDE7B, PDE8B, PDE9A, PDF, PDGFB, PDGFRA, PDGFRB, PDGFRL, PDHA1, PDHA2, PDHB, PDHX, PDIA2, PDIA5
- PDIA6, PDIK1L, PDK1, PDK2, PDK3, PDLIM1, PDLIM2, PDLIM3, PDLIM4, PDLIM5, PDLIM7, PDP1, PDS5A, PDS5B, PDX1, PDXK, PDZD2, PDZD4, PDZD8, PDZD9, PDZK1, PDZK1IP1, PDZRN3, PDZRN4, PEA15, PEAK1, PEAR1, PECAM1, PEF1, PEG10, PEG3, PELI1, PELI2, PELI3, PELO, PELP1, PEPD, PER1, PER2, PER3, PERM1, PES1, PEX10, PEX11A, PEX11B, PEX11G, PEX14, PEX19, PEX2, PEX3
- PEX39, PEX5, PEX6, PEX7, PF4, PF4V1, PFAS, PFDN1, PFDN2, PFDN4, PFDN5, PFDN6, PFKFB2, PFKFB3, PFKFB4, PFKL, PFKM, PFN1, PGAM1, PGAM2, PGAM4, PGAP6, PGBD1, PGBD2, PGBD3, PGC, PGCKA1, PGF, PGGT1B, PGLS, PGLYRP3, PGM3, PGP, PGR, PGRMC1, PGRMC2, PGS1, PHACTR1, PHACTR2, PHACTR3, PHACTR4, PHAF1, PHAX, PHB1, PHB2, PHC1, PHC2, PHC3, PHETA1, PHF1
- PHF10, PHF11, PHF12, PHF13, PHF14, PHF19, PHF2, PHF20, PHF20L1, PHF21A, PHF21B, PHF23, PHF3, PHF5A, PHF6, PHF7, PHF8, PHGDH, PHIP, PHKA2, PHLDA1, PHLDA3, PHLDB1, PHLDB2, PHLDB3, PHLPP1, PHOX2A, PHOX2B, PHPT1, PHRF1, PHTF1, PHTF2, PHYHD1, PHYHIPL, PI4KA, PI4KB, PIANP, PIAS1, PIAS2, PIAS3, PIAS4, PIBF1, PICALM, PICK1, PID1, PIDD1, PIERCE1, PIERCE2, PIF1, PIGL
- PIGO, PIGQ, PIGU, PIGX, PIH1D1, PIH1D2, PIK3AP1, PIK3C2A, PIK3C2B, PIK3CB, PIK3R1, PIK3R2, PIK3R3, PIK3R4, PIK3R5, PIK3R6, PIKFYVE, PIM1, PIM2, PIM3, PIMREG, PIN1, PIN4, PINK1, PINX1, PIP4K2A, PIP4K2B, PIP4K2C, PIP5K1A, PIP5K1B, PIP5K1C, PIP5KL1, PIR, PISD, PITPNC1, PITX1, PITX2, PITX3, PIWIL1, PIWIL2, PIWIL3, PIWIL4, PJA1, PJA2, PKD1, PKIA, PKIB, PKIG, PKM, PKMYT1
- PKN1, PKN2, PKN3, PKNOX1, PKNOX2, PKP1, PKP2, PKP3, PKP4, PLA1A, PLA2G15, PLA2G4B, PLA2G4F, PLAA, PLAAT1, PLAG1, PLAGL1, PLAGL2, PLB1, PLCB1, PLCB2, PLCB3, PLCB4, PLCD3, PLCD4, PLCE1, PLCG1, PLCG2, PLCH1, PLCXD1, PLCXD2, PLCXD3, PLCZ1, PLD1, PLEC, PLEK, PLEK2, PLEKHA1, PLEKHA2, PLEKHA4, PLEKHA5, PLEKHA6, PLEKHA7, PLEKHA8, PLEKHF1, PLEKHF2, PLEKHG1, PLEKHG2, PLEKHG3, PLEKHG4
- PLEKHG4B, PLEKHG5, PLEKHG6, PLEKHG7, PLEKHH1, PLEKHH2, PLEKHJ1, PLEKHM1, PLEKHN1, PLEKHO1, PLEKHO2, PLEKHS1, PLIN1, PLIN5, PLK1, PLK2, PLK3, PLK4, PLPBP, PLPP4, PLPP6, PLPPR1, PLPPR2, PLPPR3, PLRG1, PLSCR1, PLSCR4, PLVAP, PLXDC2, PLXNA1, PLXNA2, PLXNA3, PLXNA4, PLXND1, PM20D2, PMAIP1, PMF1, PML, PMM2, PMS1, PMS2, PMS2CL, PMS2P3, PMS2P5, PNCK, PNISR, PNKD, PNKP, PNLDC1, PNMA1
- PNMA2, PNMA3, PNMA5, PNMA6A, PNMA8A, PNMA8B, PNN, PNO1, PNP, PNPLA1, PNPLA2, PNPLA3, PNPLA8, PNPO, PNRC1, PNRC2, POC1A, POC1B, POC5, PODXL, PODXL2, POF1B, POFUT1, POGK, POGLUT2, POGLUT3, POGZ, POLA1, POLA2, POLB, POLD1, POLD2, POLD3, POLD4, POLDIP2, POLDIP3, POLE, POLE2, POLE3, POLE4, POLG, POLG2, POLH, POLI, POLK, POLL, POLM, POLN, POLQ, POLR1A
- POLR1B, POLR1C, POLR1D, POLR1E, POLR1F, POLR1G, POLR1H, POLR2A, POLR2B, POLR2C, POLR2D, POLR2E, POLR2F, POLR2G, POLR2H, POLR2I, POLR2J, POLR2J2, POLR2J3, POLR2K, POLR2L, POLR2M, POLR3A, POLR3B, POLR3C, POLR3D, POLR3E, POLR3F, POLR3G, POLR3GL, POLR3H, POLR3K, POLRMT, POM121, POM121B, POM121C, POMGNT1, POMK, POMP, POMZP3, POP1, POP4, POP5, POP7, POPDC1, POPDC3, POR, POSTN, POT1, POTEE
- POTEF, POTEH, POU1F1, POU2AF1, POU2AF2, POU2F1, POU2F2, POU2F3, POU3F1, POU3F2, POU3F3, POU3F4, POU4F1, POU4F2, POU4F3, POU5F1, POU5F2, POU6F2, PP2D1, PPA2, PPAN, PPARA, PPARD, PPARG, PPARGC1A, PPARGC1B, PPBP, PPCS, PPFIA2, PPFIA4, PPHLN1, PPIA, PPIB, PPID, PPIE, PPIG, PPIH, PPIL1, PPIL2, PPIL3, PPIL4, PPIL6, PPIP5K1, PPIP5K2, PPL, PPM1A, PPM1B, PPM1D, PPM1E, PPM1F
- PPM1G, PPM1H, PPM1J, PPM1K, PPM1L, PPM1M, PPME1, PPP1CA, PPP1CB, PPP1CC, PPP1R10, PPP1R11, PPP1R12A, PPP1R12B, PPP1R12C, PPP1R13B, PPP1R13L, PPP1R14A, PPP1R16A, PPP1R16B, PPP1R17, PPP1R18, PPP1R1A, PPP1R1B, PPP1R2, PPP1R21, PPP1R26, PPP1R2B, PPP1R35, PPP1R3C, PPP1R3D, PPP1R3E, PPP1R3F, PPP1R7, PPP1R8, PPP1R9A, PPP1R9B, PPP2CA, PPP2CB, PPP2R1A, PPP2R1B, PPP2R2A, PPP2R2C, PPP2R3B, PPP2R3C, PPP2R5A, PPP2R5B, PPP2R5C, PPP2R5D, PPP3CA
- PPP4C, PPP4R1, PPP4R2, PPP4R3A, PPP4R3B, PPP4R4, PPP5C, PPP6R2, PPP6R3, PPRC1, PPT1, PPWD1, PQBP1, PRAG1, PRAM1, PRC1, PRCC, PRDM1, PRDM10, PRDM11, PRDM13, PRDM14, PRDM15, PRDM16, PRDM2, PRDM4, PRDM5, PRDM6, PRDM7, PRDM8, PRDM9, PRDX1, PRDX3, PRDX5, PRDX6, PREB, PRELID1, PRELID3B, PRICKLE1, PRICKLE2, PRICKLE3, PRIM1, PRIM2, PRIMA1, PRIMPOL, PRKAA1, PRKAA2, PRKAB1, PRKAB2, PRKACA
- PRKAG1, PRKAG2, PRKAR1A, PRKAR2A, PRKCB, PRKCD, PRKCI, PRKD2, PRKD3, PRKDC, PRKN, PRKRA, PRKRIP1, PRKX, PRLR, PRM1, PRM2, PRMT1, PRMT2, PRMT5, PRMT6, PRMT7, PRMT8, PRMT9, PRNP, PROCA1, PROM2, PROP1, PRORP, PROSER1, PROSER2, PROSER3, PROX1, PRP4K, PRPF18, PRPF19, PRPF3, PRPF31, PRPF38A, PRPF38B, PRPF39, PRPF4, PRPF40A, PRPF40B, PRPF6, PRPF8, PRPH, PRPSAP2, PRR11, PRR12
- PRR13, PRR14, PRR14L, PRR15, PRR16, PRR19, PRR20A, PRR20B, PRR20C, PRR20D, PRR20E, PRR22, PRR3, PRR35, PRR36, PRR7, PRRC2A, PRRC2B, PRRC2C, PRRG1, PRRG2, PRRT2, PRRT3, PRRT4, PRRX1, PRRX2, PRSS12, PRSS22, PRSS23, PRSS53, PRTFDC1, PRUNE1, PRUNE2, PRX, PSD, PSD3, PSD4, PSEN1, PSEN2, PSG11, PSIP1, PSKH1, PSKH2, PSMA1, PSMA3, PSMA4, PSMA5, PSMA6, PSMA7, PSMA8
- PSMB1, PSMB10, PSMB2, PSMB3, PSMB4, PSMB5, PSMB6, PSMB7, PSMB9, PSMC1, PSMC2, PSMC3, PSMC3IP, PSMC4, PSMC5, PSMC6, PSMD1, PSMD10, PSMD11, PSMD12, PSMD13, PSMD14, PSMD2, PSMD3, PSMD4, PSMD5, PSMD6, PSMD7, PSMD8, PSMD9, PSME2, PSME3, PSME3IP1, PSME4, PSMF1, PSMG1, PSMG2, PSMG3, PSMG4, PSPC1, PSRC1, PSTPIP2, PTAFR, PTAR1, PTBP1, PTBP2, PTBP3, PTCD2, PTCD3, PTDSS1
- PTEN, PTER, PTF1A, PTGDS, PTGER3, PTGES2, PTGES3, PTGIS, PTGR3, PTGS1, PTGS2, PTH1R, PTHLH, PTK2, PTK2B, PTK6, PTMA, PTMS, PTN, PTOV1, PTP4A1, PTP4A2, PTP4A3, PTPA, PTPDC1, PTPMT1, PTPN1, PTPN11, PTPN13, PTPN14, PTPN18, PTPN2, PTPN20, PTPN21, PTPN22, PTPN23, PTPN4, PTPN6, PTPN7, PTPRA, PTPRE, PTPRN, PTRHD1, PTTG1, PTTG1IP, PTTG2, PUF60, PUM1, PUM2, PUM3
- PURA, PURB, PURG, PUS1, PUS10, PUS7, PUS7L, PUSL1, PVALB, PVR, PVRIG, PWP1, PWP2, PWWP2A, PWWP2B, PWWP3A, PWWP3B, PXDC1, PXDNL, PXK, PXMP2, PXMP4, PXN, PXT1, PYCARD, PYCR3, PYDC1, PYDC2, PYGO1, PYGO2, PYHIN1, PYM1, PYROXD1, PYURF, Q05B97, Q05B98, Q05BL0, Q05BL1, Q05BV1, Q05BV8, Q05BZ6, Q05C45, Q05C46, Q05CA1, Q05CA6, Q05CG0, Q05CN5, Q05CP0, Q05CP8, Q05CT3
- Q05CV4, Q05CZ1, Q05D08, Q05D74, Q05D78, Q05D90, Q05D99, Q05DA9, Q05DB2, Q05DB8, Q05DE3, Q05DF2, Q05DF6, Q05DG0, Q05DH1, Q05DJ0, Q05DK5, Q05DL5, Q05DN1, Q05DR1, Q05DU1, Q05GC8, Q08AM8, Q08E77, Q08E86, Q0IIN1, Q0IIP3, Q0P517, Q0P631, Q0P6H7, Q0PTK2, Q0QD38, Q0VAL1, Q0VAP0, Q0VG01, Q0VG75, Q0VGD6, Q12771, Q13051, Q13344, Q13746, Q14820, Q149M6, Q14BN2, Q14C61, Q14CB2, Q15156, Q15182, Q152R5, Q15635
- Q16075, Q16083, Q16509, Q17R54, Q1ET61, Q1I0L3, Q1JQ81, Q1MSW8, Q1PHJ8, Q1PSW9, Q1RLN5, Q1RMZ5, Q1RN33, Q1W6G4, Q1W6H1, Q1XBU8, Q20BG9, Q24JR4, Q24JU4, Q2HXV5, Q2L4T1, Q2L6I0, Q2L6I2, Q2L6J1, Q2L6J2, Q2M1I4, Q2M1Z1, Q2M3K2, Q2NKJ9, Q2NKM7, Q2NLD4, Q2PPL5, Q2T9G8, Q2TA70, Q2TA77, Q2TA81, Q2TA84, Q2TAB6, Q2TAK1, Q2TAZ1, Q2TB68, Q2TLE4, Q2VIK8, Q2YDX2, Q32M51, Q32MK9, Q32MM7, Q32MN6, Q32MN7, Q32MY8
- Q32ND0, Q3B787, Q3B7B6, Q3BDU3, Q3KNT2, Q3KQR5, Q3LIA3, Q3LIC1, Q3MI39, Q3MI84, Q3MIH3, Q3MSN4, Q3SB16, Q3SWU9, Q3SYF1, Q3SYG0, Q3SYK8, Q3T1B0, Q3ZCN2, Q3ZCQ5, Q3ZCT4, Q3ZCW0, Q495G0, Q496M4, Q496Y1, Q498B9, Q498Y4, Q499G5, Q499G6, Q49A38, Q49AF1, Q49AL4, Q49AN9, Q49AR9, Q4FZ45, Q4G0G3, Q4G1B2, Q4G1B8, Q4JHT5, Q4KMQ4, Q4KMT0, Q4KMY3, Q4KR72, Q4L233, Q4LE57, Q4LE58, Q4LE62, Q4LE64, Q4LE65, Q4LE70
- Q4V756, Q4VB56, Q4VBY6, Q4VXH1, Q4VXL4, Q4VXL8, Q4W5J1, Q4ZG72, Q4ZG82, Q502X4, Q504V9, Q504X9, Q53EL4, Q53EM1, Q53EN0, Q53ES5, Q53ET9, Q53EU0, Q53F11, Q53F30, Q53F48, Q53F65, Q53F85, Q53FC8, Q53FE8, Q53FG3, Q53FM1, Q53FM2, Q53FN0, Q53FR9, Q53GA5, Q53GC0, Q53GE1, Q53GF4, Q53GI4, Q53GI5, Q53GL6, Q53GP3, Q53GZ6, Q53HB3, Q53HF9, Q53HG7, Q53HM1, Q53QE7, Q53QU7, Q53QU8, Q53R19, Q53S24, Q53SE7, Q53SM6
- Q53SS8, Q53SV2, Q53T66, Q53T99, Q53TN2, Q53X93, Q53XC0, Q53XC8, Q53XI4, Q53XL8, Q53XM5, Q53XR2, Q53XR6, Q53XS2, Q53XX5, Q53Y03, Q53Y49, Q53Y73, Q53YD1, Q53YM3, Q53Z07, Q53Z40, Q53ZD3, Q546R4, Q546S1, Q548T7, Q549H9, Q549M8, Q549N0, Q549U1, Q562E5, Q569H8, Q569J5, Q569J9, Q56A76, Q58EY4, Q58F18, Q58F29, Q59E89, Q59E96, Q59EB5, Q59EB9, Q59EC0, Q59EE4, Q59EE8, Q59EF3, Q59EF4, Q59EF7, Q59EH4, Q59EM5
- Q59EM9, Q59EQ6, Q59ER9, Q59EX7, Q59EY7, Q59F66, Q59F94, Q59FA0, Q59FA2, Q59FF6, Q59FG6, Q59FJ6, Q59FJ7, Q59FK4, Q59FM7, Q59FP7, Q59FP8, Q59FR3, Q59FS6, Q59FT3, Q59FV5, Q59FW6, Q59FX5, Q59FY4, Q59FZ6, Q59G26, Q59G45, Q59G50, Q59G93, Q59GD5, Q59GD8, Q59GJ0, Q59GL1, Q59GM8, Q59GP6, Q59GR8, Q59GW7, Q59GY2, Q59H42, Q59H80, Q59H81, Q59H84, Q59H97, Q59HC6, Q59HD0, Q59HE3, Q59HG1, Q59HG3, Q59HG5, Q59HH7
- Q5BJG6, Q5C8S5, Q5CZB4, Q5DR82, Q5GIA6, Q5H919, Q5H9R6, Q5H9S0, Q5H9S4, Q5HY57, Q5HYE8, Q5HYF5, Q5HYF7, Q5HYH0, Q5HYH4, Q5HYK2, Q5I0G1, Q5J7U2, Q5JPB4, Q5JPB9, Q5JPD2, Q5JPT6, Q5JQP4, Q5JQQ4, Q5JR94, Q5JR95, Q5JRG1, Q5JRI1, Q5JS98, Q5JVY0, Q5JW30, Q5JWD1, Q5JXI2, Q5JY65, Q5JYA6, Q5JZB7, Q5JZB8, Q5LJA5, Q5MJ33, Q5PXD5, Q5QHG3, Q5QPM7, Q5QPR3, Q5QPV1, Q5RGS4, Q5RKT7, Q5RKY8, Q5RZ99, Q5SQH4, Q5SQH5
- Q5SQI5, Q5SRL0, Q5SRQ6, Q5STK2, Q5STP9, Q5STV6, Q5SY74, Q5SZ64, Q5SZG2, Q5T081, Q5T097, Q5T0G8, Q5T0W7, Q5T114, Q5T170, Q5T178, Q5T1M7, Q5T1Z0, Q5T203, Q5T2W9, Q5T2X4, Q5T321, Q5T3L8, Q5T3T9, Q5T4E8, Q5T4K5, Q5T4P9, Q5T626, Q5T670, Q5T6H7, Q5T6U8, Q5T6X2, Q5T7U4, Q5T8J1, Q5T8Z1, Q5T942, Q5T9B7, Q5TA12, Q5TA56, Q5TA58, Q5TAL4, Q5TAQ4, Q5TB12, Q5TCI8, Q5TD07, Q5TDE9, Q5TDG3, Q5TE63, Q5TEH8, Q5TF85
- Q5TF93, Q5TH30, Q5TZN6, Q5TZP7, Q5U079, Q5U0E4, Q5U0J5, Q5U0N1, Q5U0Q1, Q5U5Z3, Q5UGI2, Q5VT82, Q5VTZ4, Q5VU21, Q5VU77, Q5VUC6, Q5VUU6, Q5VV50, Q5VVD0, Q5VVH1, Q5VVR7, Q5VW26, Q5VW27, Q5VW28, Q5VW30, Q5VWC4, Q5VXN5, Q5VXV3, Q5VY60, Q5VZU3, Q5VZU9, Q5VZY9, Q5W009, Q5W125, Q5W9H1, Q5XG96, Q5XLC3, Q5ZF01, Q63HJ5, Q63HR1, Q643R0, Q64FY1, Q658J6, Q658L4, Q658N3, Q658S5, Q658Z6, Q659C6, Q659G9, Q66K47
- Q66K91, Q66S35, Q66X48, Q68CY6, Q68CY7, Q68D11, Q68D63, Q68D78, Q68DC0, Q68DL4, Q68DM7, Q68DU3, Q68DU4, Q68DU9, Q68DX5, Q68DY7, Q68DZ5, Q68EN4, Q69YG1, Q69YP1, Q69YS0, Q69YU2, Q6AHX0, Q6AI02, Q6AI59, Q6AZE0, Q6AZW6, Q6DHZ8, Q6FG41, Q6FG93, Q6FGP1, Q6FGR6, Q6FGX2, Q6FH36, Q6FHG5, Q6FHH6, Q6FHM2, Q6FHM6, Q6FHN3, Q6FHN8, Q6FHQ0, Q6FHS4, Q6FHW4, Q6FHW6, Q6FHX6, Q6FHY5, Q6FI00, Q6FI23, Q6FI27, Q6FI35
- Q6FI39, Q6FI91, Q6FI97, Q6FIF1, Q6FII1, Q6GMQ3, Q6GPI0, Q6I9R7, Q6I9R8, Q6I9R9, Q6I9S2, Q6I9V6, Q6IA14, Q6IA61, Q6IAH1, Q6IAI7, Q6IAL9, Q6IAM0, Q6IAM1, Q6IAR4, Q6IAT9, Q6IAZ5, Q6IB29, Q6IB64, Q6IB83, Q6IBA2, Q6IBE5, Q6IBL8, Q6IBM8, Q6IBN6, Q6IBQ5, Q6IBR8, Q6IBT1, Q6IBV1, Q6ICH2, Q6ICJ4, Q6ICS7, Q6ICS9, Q6ICT4, Q6IEG3, Q6IN51, Q6IPE9, Q6IPS5, Q6IPW0, Q6IPX4, Q6IQ01, Q6ISE0, Q6IT96, Q6JHV3, Q6L981
- Q6L983, Q6LEN5, Q6LEN6, Q6MZJ2, Q6MZM3, Q6MZP3, Q6MZS5, Q6MZT3, Q6MZW8, Q6MZZ4, Q6N001, Q6N037, Q6N083, Q6NR77, Q6NS90, Q6NSB6, Q6NSD7, Q6NSF1, Q6NSG7, Q6NSH1, Q6NSM0, Q6NTA2, Q6NUI8, Q6NUQ9, Q6NVJ2, Q6NVW1, Q6NVY4, Q6NW43, Q6NWY8, Q6NWZ7, Q6NX55, Q6NXQ0, Q6NXR8, Q6NYC5, Q6P088, Q6P0N6, Q6P0Q7, Q6P142, Q6P169, Q6P186, Q6P2C6, Q6P2D7, Q6P2R3, Q6P3U7, Q6P4A2, Q6P4E2, Q6P4J0, Q6P5V6, Q6PEJ5, Q6PEJ9
- Q6PF12, Q6PG48, Q6PGR4, Q6PI38, Q6PIA1, Q6PIY2, Q6PJ22, Q6PJG3, Q6PJH3, Q6PJI1, Q6PJJ8, Q6PJQ0, Q6PJQ2, Q6PJQ9, Q6PJX3, Q6PK61, Q6PK66, Q6PKB8, Q6PKC8, Q6PKH2, Q6PRX3, Q6Q9Z5, Q6T2V4, Q6TV06, Q6URC4, Q6V0K8, Q6VEQ4, Q6XYD1, Q6ZMK3, Q6ZMM6, Q6ZMU0, Q6ZMU8, Q6ZN64, Q6ZN96, Q6ZNC6, Q6ZNR1, Q6ZP53, Q6ZR29, Q6ZR64, Q6ZRV0, Q6ZRV7, Q6ZSR9, Q6ZT60, Q6ZTF9, Q6ZU41, Q6ZUD6, Q6ZUQ0, Q6ZWF9, Q708E9, Q712V1
- Q71MF7, Q71QC4, Q71QC5, Q71QC6, Q71RB4, Q71SF7, Q71U35, Q71US4, Q75MZ5, Q769H0, Q76GR4, Q76H82, Q76LA1, Q76MU0, Q7KYS4, Q7KYT6, Q7L0J2, Q7L1H2, Q7L4N0, Q7L7W2, Q7LCB3, Q7RTW3, Q7RTW5, Q7Z2D7, Q7Z2I8, Q7Z2R1, Q7Z2X1, Q7Z319, Q7Z3A3, Q7Z3D7, Q7Z3E4, Q7Z3H1, Q7Z3H2, Q7Z3L0, Q7Z3M2, Q7Z3P1, Q7Z3Q2, Q7Z3R6, Q7Z3R8, Q7Z3W2, Q7Z479, Q7Z4B3, Q7Z4B9, Q7Z4L3, Q7Z4P3, Q7Z4W5, Q7Z4W8, Q7Z534, Q7Z5T1, Q7Z5Y0
- Q7Z626, Q7Z641, Q7Z656, Q7Z6C1, Q7Z6E1, Q7Z6G1, Q7Z6H2, Q7Z726, Q7Z763, Q7Z780, Q7Z790, Q86SR6, Q86ST5, Q86SX1, Q86T74, Q86TA5, Q86TD1, Q86TF7, Q86TH5, Q86TJ9, Q86TN1, Q86TP0, Q86TP4, Q86TS1, Q86TZ5, Q86U03, Q86U11, Q86U32, Q86U55, Q86U76, Q86UC5, Q86UT2, Q86V28, Q86V29, Q86VA8, Q86VG2, Q86VL0, Q86VM6, Q86WA0, Q86WR3, Q86WV7, Q86X09, Q86Y74, Q86YB2, Q86YC8, Q86YG2, Q86YM9, Q86YV3, Q8IU65, Q8IUR2
- Q8IV54, Q8IV81, Q8IVM9, Q8IW09, Q8IW56, Q8IW76, Q8IWG5, Q8IWY7, Q8IXL1, Q8IXN4, Q8IXP7, Q8IXS7, Q8IYB0, Q8IYN3, Q8IYS3, Q8IYV1, Q8IZK2, Q8IZM6, Q8J015, Q8N1K8, Q8N1M3, Q8N210, Q8N236, Q8N254, Q8N2P0, Q8N2Y6, Q8N381, Q8N3P8, Q8N3V9, Q8N433, Q8N451, Q8N4N7, Q8N4Q3, Q8N4U6, Q8N4Y1, Q8N508, Q8N546, Q8N5A0, Q8N5P9, Q8N619, Q8N6B5, Q8N6B6, Q8N6E6, Q8N6J1, Q8N6K4, Q8N6M7, Q8N718, Q8N771, Q8N774, Q8N799
- Q8N8P2, Q8N8P3, Q8N8T3, Q8N8X1, Q8N8Y1, Q8N959, Q8N9I8, Q8NA80, Q8NAP7, Q8NB74, Q8NB94, Q8NBE2, Q8NBY1, Q8NC59, Q8NC76, Q8NCK5, Q8NDK2, Q8NDT9, Q8NEB1, Q8NEC6, Q8NEH8, Q8NEX1, Q8NF22, Q8NFJ4, Q8NG26, Q8NHX6, Q8TAM4, Q8TAT1, Q8TAX5, Q8TAX8, Q8TB74, Q8TBA2, Q8TBB7, Q8TBK5, Q8TBK9, Q8TBL5, Q8TBR0, Q8TBR3, Q8TDR3, Q8TDZ3, Q8TEA2, Q8TEA6, Q8TEF4, Q8TEH2, Q8TEM7, Q8TEN0, Q8WTZ1, Q8WUE3, Q8WUM5, Q8WUT1
- Q8WVD2, Q8WVX4, Q8WW55, Q8WWA6, Q8WWI3, Q8WXB7, Q8WY78, Q8WYH2, Q8WYH5, Q8WYR3, Q92942, Q92967, Q92970, Q93000, Q95HA6, Q969Z2, Q96AG1, Q96AL5, Q96B14, Q96BA5, Q96BE0, Q96C32, Q96C95, Q96CA4, Q96CJ7, Q96CP1, Q96CU4, Q96D16, Q96D30, Q96DE7, Q96DN7, Q96DP1, Q96DS0, Q96E88, Q96ES0, Q96ES5, Q96F82, Q96F87, Q96F88, Q96F93, Q96GC1, Q96GL3, Q96GZ3, Q96H71, Q96HD4, Q96HN9, Q96HT3, Q96HZ0, Q96I65, Q96I87
- Q96IB4, Q96ID7, Q96IF9, Q96II5, Q96IQ6, Q96IS6, Q96J85, Q96JY2, Q96K08, Q96K97, Q96KT3, Q96MN8, Q96P72, Q96P73, Q96Q33, Q96Q96, Q96QB9, Q96QL1, Q96S08, Q96T67, Q96TA9, Q96TE0, Q99770, Q9BPU5, Q9BPW0, Q9BR81, Q9BRL8, Q9BRX7, Q9BS10, Q9BS48, Q9BSA0, Q9BSH9, Q9BSR4, Q9BT08, Q9BTB7, Q9BTE2, Q9BTG3, Q9BTI9, Q9BTQ8, Q9BU27, Q9BU62, Q9BV07, Q9BVE2, Q9BVH8, Q9BVT2, Q9BVU3, Q9BVX3, Q9BW24, Q9BWD7, Q9BWF4
- Q9BZG7, Q9BZI0, Q9GZQ5, Q9H2G0, Q9H2L9, Q9H2M2, Q9H2R7, Q9H368, Q9H4D4, Q9H4N1, Q9H4N4, Q9H5C8, Q9H5R2, Q9H688, Q9H6F0, Q9H6S7, Q9H6S8, Q9H6V3, Q9H6Y0, Q9H7U2, Q9H836, Q9H891, Q9H8B3, Q9H8N9, Q9H986, Q9H9C5, Q9H9I0, Q9H9J5, Q9H9P7, Q9HA55, Q9HA84, Q9HAV2, Q9HBB3, Q9HBD4, Q9HBL1, Q9HBP7, Q9HC74, Q9HCK3, Q9NPQ0, Q9NPV4, Q9NPV6, Q9NQR3, Q9NR94, Q9NRW8, Q9NSJ5, Q9NT50, Q9NUA2, Q9NUW4, Q9NVY6, Q9NW25
- Q9NWG8, Q9NX84, Q9NXD3, Q9NXG9, Q9NXK9, Q9NYC6, Q9NYS3, Q9NZ47, Q9NZ48, Q9NZG6, Q9P0H6, Q9P0U0, Q9P1M2, Q9P1S2, Q9UBT1, Q9UFF2, Q9UFS1, Q9UG14, Q9UG47, Q9UG73, Q9UJD7, Q9UK43, Q9UMP2, Q9UNL7, Q9UPD8, Q9Y3H6, Q9Y406, Q9Y4M3, Q9Y654, QARS1, QDPR, QKI, QPRT, QRICH1, QRICH2, QSER1, QSOX2, QTRT1, QTRT2, R3HCC1, R3HCC1L, R3HDM1, R3HDM2, R3HDM4, R4GMP8, R4GMQ1, R4GMX3, R9R4D9, RAB10, RAB11A
- RAB11FIP1, RAB11FIP2, RAB11FIP3, RAB11FIP4, RAB11FIP5, RAB14, RAB15, RAB17, RAB18, RAB26, RAB27B, RAB29, RAB33B, RAB37, RAB39B, RAB3A, RAB3GAP1, RAB3GAP2, RAB3IL1, RAB3IP, RAB40B, RAB4A, RAB5B, RAB5IF, RAB8A, RAB8B, RABAC1, RABEP1, RABEP2, RABEPK, RABGAP1, RABGAP1L, RABGEF1, RABGGTA, RABL2A, RABL2B, RABL3, RABL6, RAC1, RACGAP1, RACK1, RAD1, RAD17, RAD18, RAD21, RAD21L1, RAD23A, RAD23B, RAD50, RAD51
- RAD51AP1, RAD51AP2, RAD51B, RAD51C, RAD51D, RAD52, RAD54B, RAD54L, RAD54L2, RAD9A, RAD9B, RADIL, RADX, RAE1, RAF1, RAG1, RAG2, RAI1, RAI14, RAI2, RALBP1, RALGAPA1, RALGAPB, RALGDS, RALGPS1, RALGPS2, RALY, RALYL, RAMAC, RAMP1, RAN, RANBP1, RANBP10, RANBP17, RANBP2, RANBP3, RANBP3L, RANBP6, RANBP9, RANGAP1, RANGRF, RAP1B, RAP1GAP, RAP1GAP2, RAPGEF1, RAPGEF2, RAPGEF5, RAPGEF6, RAPGEFL1, RAPH1
- RARA, RARB, RARG, RARS1, RARS2, RASA2, RASA3, RASA4, RASAL1, RASAL2, RASD1, RASEF, RASGEF1A, RASGEF1B, RASGEF1C, RASGRF2, RASGRP1, RASGRP2, RASGRP3, RASGRP4, RASIP1, RASL11A, RASL11B, RASL12, RASSF1, RASSF2, RASSF3, RASSF4, RASSF5, RASSF6, RASSF7, RASSF8, RAVER1, RAVER2, RAX, RAX2, RB1, RB1CC1, RBAK, RBBP4, RBBP5, RBBP6, RBBP7, RBBP8, RBBP8NL, RBBP9, RBCK1, RBFOX1, RBFOX2, RBFOX3
- RBIS, RBL1, RBL2, RBM10, RBM11, RBM12, RBM12B, RBM14, RBM15, RBM15B, RBM17, RBM18, RBM19, RBM20, RBM22, RBM23, RBM24, RBM25, RBM26, RBM27, RBM28, RBM3, RBM33, RBM34, RBM38, RBM39, RBM4, RBM41, RBM42, RBM43, RBM45, RBM46, RBM47, RBM48, RBM4B, RBM5, RBM6, RBM7, RBM8A, RBMS1, RBMS2, RBMS3, RBMX, RBMX2, RBMXL1, RBMXL2, RBMY1A1, RBMY1C, RBMY1E, RBMY1F
- RBP1, RBPJ, RBPJL, RBPMS, RBPMS2, RBSN, RBX1, RC3H1, RC3H2, RCAN1, RCAN2, RCAN3, RCBTB1, RCBTB2, RCC1, RCC1L, RCC2, RCHY1, RCL1, RCN2, RCOR1, RCOR2, RCOR3, RCSD1, RDH10, RDH11, RDH14, RDM1, REC8, RECQL, RECQL4, RECQL5, REDIC1, REL, RELA, RELB, RELCH, RELT, REM1, REM2, RENBP, REPIN1, RERE, RERG, RESF1, REST, RETREG1, RETREG3, RETSAT, REV1
- REV3L, REX1BD, REXO1, REXO1L1P, REXO2, REXO4, REXO5, RFC1, RFC2, RFC3, RFC4, RFC5, RFESD, RFFL, RFLNA, RFLNB, RFPL1, RFPL2, RFPL3, RFPL4B, RFTN1, RFWD3, RFX1, RFX2, RFX3, RFX4, RFX5, RFX6, RFX7, RFXANK, RFXAP, RGCC, RGL1, RGL2, RGL3, RGL4, RGMA, RGMB, RGN, RGP1, RGPD1, RGPD2, RGPD3, RGPD4, RGPD6, RGPD8, RGS1, RGS10, RGS11, RGS12